ATP5H: innate immunity interactions
Curated in InnateDB. Organism: Homo sapiens.

ADRB2 physically associates with ATP5H (physical association). affinity chromatography technology, epithelial cell, embryonic kidney cell line, PMID 23798571
APP physically associates with ATP5H (physical association). protein array, PMID 21832049